A KEGG ortholog group

Reactions catalysed:
  Cyclohexane-1-carbonyl-CoA + Acceptor <=> Cyclohex-1-ene-1-carbonyl-CoA + Reduced acceptor (R05619)

Pathways:
  Benzoate degradation (map00362)
  Metabolic pathways (map01100)
  Microbial metabolism in diverse environments (map01120)

Modules:
  Benzoate degradation, cyclohexanecarboxylic acid =>pimeloyl-CoA (M00540)

Name of this ortholog: cyclohexanecarboxyl-CoA dehydrogenase
KEGG ortholog K04117
Symbol: aliB
EC: 1.3.99.-

References:
  Pelletier DA and Harwood CS. 2-Hydroxycyclohexanecarboxyl coenzyme A dehydrogenase, an enzyme characteristic of the anaerobic benzoate degradation pathway used by Rhodopseudomonas palustris. J Bacteriol 182:2753-60 (2000) doi:10.1128/JB.182.10.2753-2760.2000
  Hirakawa H et al. BadR and BadM Proteins Transcriptionally Regulate Two Operons Needed for Anaerobic Benzoate Degradation by Rhodopseudomonas palustris. Appl Environ Microbiol 81:4253-62 (2015) doi:10.1128/AEM.00377-15
